EC 1.3.5.5: 15-cis-phytoene desaturase (BRENDA) (part 2 of 2)
Reaction: 15,9'-dicis-phytofluene + plastoquinone = 9,15,9'-tricis-zeta-carotene + plastoquinol

Koschmieder, J.; Fehling-Kaschek, M.; Schaub, P.; Ghisla, S.; Brausemann, A.; Timmer, J.; Beyer, P. Plant-type phytoene desaturase functional evaluation of structural implications (2017), PLoS ONE, 12, e0187628 .
Organisms: Oryza sativa Indica Group
Protein: PDS1 (A2XDA1)
Reaction and mechanism: 15-cis-phytoene + 2 plastoquinone = 9,15,9'-tricis-zeta-carotene + 2 plastoquinol (overall reaction, ordered ping-pong bi-bi mechanism, both lipophilic substrates are bound inside the same substrate cavity that cannot be occupied by both simultaneously. The central 15-cis configuration of phytoene mediates the regiospecificity in catalysis)
Natural substrates and products: 15,9'-dicis-phytofluene + plastoquinone -> 9,15,9'-tricis-zeta-carotene + plastoquinol; 15-cis-phytoene + plastoquinone -> 15,9'-dicis-phytofluene + plastoquinol
Substrates and products: 15-cis-phytoene + plastoquinone -> 15,9'-dicis-phytofluene + plastoquinol (decyl-plastoquinone is used for enzyme assays); PDS requires plastoquinone as a directly interacting co-substrate to reoxidize the enzyme-bound FADred formed upon desaturation. The enzyme structure has led to the conclusion that both lipophilic substrates are bound inside the same substrate cavity that cannot be occupied by both simultaneously. The central 15-cis configuration of phytoene mediates the regiospecificity in catalysis, overview. LC-MS analysis of PDS desaturation products produced from asymmetric (C35) 15-cis-norphytoene
Cofactors: FAD (PDS requires plastoquinone as a directly interacting co-substrate to reoxidize the enzyme-bound FADred formed upon desaturation)
Inhibitors (-): norflurazon (NFZ, competitive inhibition, inhibition kinetics with enzyme mutant R300S)
KM: Michaelis-Menten kinetics
Function: using the crystal structure of Oryza sativa PDS in complex with norflurazon, the relevance of homotetrameric assembly of the enzyme observed in crystallo is determined by dynamic mathematical modeling of reaction time courses, substrate channeling occurs of the intermediate phytofluene between individual subunits at membrane surfaces; physiological function (phytoene desaturase (PDS) is an essential plant carotenoid biosynthetic enzyme. PDS catalyzes the introduction of two double bonds into 15-cis-phytoene, yielding 9,15,9'-tri-cis-zeta-carotene via the intermediate 9,15-di-cis-phytofluene)
Variants: F162V (-directed mutagenesis, the mutant shows below 5% activity compared to wild-type enzyme); L538F (-directed mutagenesis, the mutant shows below 5% activity compared to wild-type enzyme); L538R (-directed mutagenesis, the mutant shows below 5% activity compared to wild-type enzyme); R300S (-directed mutagenesis, the mutant shows below 5% activity compared to wild-type enzyme); R300T (site-directed mutagenesis, the mutant shows below 5% activity compared to wild-type enzyme); T508V (-directed mutagenesis, the mutant shows below 5% activity compared to wild-type enzyme); Y506F (-directed mutagenesis, the mutant shows below 5% activity compared to wild-type enzyme)
pH optimum: 6.5
Temperature optimum: 35 °C
Cloning: gene OsI_010044 or PDS1, recombinant expression of wild-type and mutant His6-tagged enzymes OsPDS in Escherichia coli
Purification: recombinant wild-type and mutant His6-tagged enzymes OsPDS from Escherichia coli by nickel affinity chromatography
Application: agriculture (phytoene desaturase is a prominent target of certain inhibitors, such as norflurazon, acting as bleaching herbicides)
Names used: OsPDS; PDS; PDS1; phytoene desaturase; plant-type phytoene desaturase